Candidate Homo sapiens genes, from OCR of the figure and alias matching: USF1, PPARA, CLOCK
Candidate Mus musculus genes, from OCR of the figure and alias matching: Usf1, Ppara, Clock

Caption: The three isoforms of the BAF60 subunits (BAF60a, BAF60b and BAF60c) and BRG1 regulate lipid metabolism. (A) Post‐feeding/insulin, phosphorylated BAF60c translocates to the nucleus, recruits SWI/SNF via phosphorylated/acetylated USF‐1 to activate lipogenic genes. (B) SREBP2/1c recruits BRG1 to promoters of cholesterol biosynthesis/fatty acid esterification genes. (C) BAF60a activates metabolic pathways through transcription factors (TFs)/cofactors interactions and SWI/SNF remodelling, regulated by fasting/circadian rhythm/diet. (D) BAF60b binds C/EBPβ to suppress PPARγ. (E) High‐fat diet downregulates BAF60b, upregulating PPARγ to promote lipogenesis. Ac, acetylation; P, phosphorylation; TFs, transcription factors; USF‐1, upstream stimulatory factor 1
Paper: SWI/SNF Chromatin Remodelling Complex in Hepatic Physiology: Mechanistic Insights Into Development, Homeostasis and Pathogenesis. Rui Li, et al. J Cell Mol Med. 2026 Jan;30(2). PMC12830369, F2
Pathway figure: Three isoforms of the BAF60 subunits (BAF60a, BAF60b and BAF60c) and BRG1 regulate lipid metabolism
